Candidate Homo sapiens genes, from OCR of the figure and alias matching: LAG3, KRAS, TAM, AN

Caption: Mechanisms of programmed cell death protein 1/programmed death-ligand 1 (PD-1/PD-L1)-mediated immune evasion in the tumor microenvironment. This illustrates the complex interactions between tumor cells and various immune cells in the context of PD-1/PD-L1-mediated immune evasion. The diagram is divided into four main sections (A–D), each highlighting a key aspect of this process. (A) PD-L1 expression on tumor cells: Tumor cells upregulate PD-L1 expression in response to various stimuli. Interferon gamma (IFN-γ) produced by activated T cells induces PD-L1 expression through the Janus kinase–signal transducer and activator of transcription (JAK-STAT) signaling pathway. Hypoxia in the tumor microenvironment (TME) activates hypoxia–inducible factor 1 alpha (HIF-1α), which directly increases PD-L1 expression. Genomic instability in cancer cells, including mutations in oncogenes like epidermal growth factor receptor (EGFR) or Kirsten rat sarcoma viral oncogene homolog (KRAS), can also lead to constitutive PD-L1 expression. (B) T cell exhaustion: Chronic exposure of T cells to PD-L1-expressing tumor cells leads to T-cell exhaustion. Exhausted T cells are characterized by increased expression of inhibitory receptors (PD-1, cytotoxic T-lymphocyte-associated protein 4 (CTLA-4), T-cell immunoglobulin and mucin-domain containing-3 (TIM-3), lymphocyte-activation gene 3 (LAG-3)), reduced production of effector cytokines (IFN-γ, tumor necrosis factor alpha (TNF-α), interleukin-2 (IL-2)), and diminished proliferative capacity. The T-cell receptor (TCR) of exhausted T cells interacts with tumor antigens presented on major histocompatibility complex class I (MHC-I), while PD-1 simultaneously engages with PD-L1, leading to inhibitory signaling. (C) Regulatory T cell (T-reg) expansion: The PD-1/PD-L1 interaction promotes the expansion and activation of T-regs in the TME. T-regs suppress effector T-cell responses through various mechanisms, including the production of immunosuppressive cytokines (IL-10, transforming growth factor beta (TGF-β), IL-35), direct cell-to-cell contact inhibition, and metabolic disruption (cluster of differentiation 39 (CD39/CD73)-mediated adenosine production). T-regs also interact with dendritic cells (DCs), inhibiting their ability to activate effector T cells. (D) Suppression of innate immune cells: PD-1/PD-L1 interactions affect innate immune cells in the TME. Tumor-associated macrophages (TAMs) expressing PD-1 are polarized towards an M2 phenotype upon interaction with PD-L1, leading to reduced pro-inflammatory cytokine production (TNF-α, IL-12) and increased immunosuppressive factors secretion (IL-10, TGF-β). Natural killer (NK) cells expressing PD-1 exhibit reduced cytotoxicity and IFN-γ production when engaging with PD-L1-expressing tumor cells. Created in BioRender. Kciuk, M. (2025) https://BioRender.com/bb5n1sm (accessed on 20 June 2025)
Paper: Focus on PD-1/PD-L1-Targeting Antibodies in Colorectal Cancer: Are There Options Beyond Dostarlimab, Nivolumab, and Pembrolizumab? A Comprehensive Review. Mateusz Kciuk, et al. Molecules. 2025 Jul;30(13). PMC12251195, F2
Pathway figure: Programmed cell death protein 1/programmed death-ligand 1 (PD-1/PD-L1)-mediated immune evasion in the tumor microenvironment
